Automatic matches of the figure's words to Homo sapiens gene names (unchecked): CGAS, LATS1, TBK1, YAP1

Caption: mtDNA-triggered cGAS-YAP pathway. mtDNA was released from the damaged mitochondria and then activated the cGAS-STING signaling pathway, which inhibited the nuclear translocation of YAP1 and inhibited cyclin D mediated endothelial proliferation. STING, stimulator of interferon genes; TBK1, TANK-binding kinase 1; LATS1/2, large tumor suppressor kinase 1/2; TAZ, transcriptional coactivator with PDZ-binding motif.4.3.2. Adenosine triphosphate.
Paper: Damage-Associated Molecular Patterns and Their Signaling Pathways in Primary Blast Lung Injury: New Research Progress and Future Directions. Ning Li, et al. Int J Mol Sci. 2020 Sep;21(17):6303. PMC7504526, Figure 4
Pathway figure: mtDNA-triggered cGAS-YAP pathway
